MNXR193718: reaction in the MetaNetX namespace

Reaction: PMF [side 1] + beta-D-Ribf-(1->4)-beta-D-GlcA-(1->4)-alpha-D-Gal-(1->6)-alpha-D-Man-(1->2)-alpha-D-Man-(1->3)-alpha-D-GalNAc-PP-Und [side 2] = PMF [side 2] + beta-D-Ribf-(1->4)-beta-D-GlcA-(1->4)-alpha-D-Gal-(1->6)-alpha-D-Man-(1->2)-alpha-D-Man-(1->3)-alpha-D-GalNAc-PP-Und [side 1]
Mass and charge balanced. Transport between compartments.
EC numbers: 7.5.99.a

The same reaction in each source database:
- MetaCyc RXN-22179: beta-D-Ribf-(1->4)-beta-D-GlcA-(1->4)-alpha-D-Gal-(1->6)-alpha-D-Man-(1->2)-alpha-D-Man-(1->3)-alpha-D-GalNAc-PP-Und [inside] + H+ [outside] => beta-D-Ribf-(1->4)-beta-D-GlcA-(1->4)-alpha-D-Gal-(1->6)-alpha-D-Man-(1->2)-alpha-D-Man-(1->3)-alpha-D-GalNAc-PP-Und [outside] + H+ [inside]
